Biotin metabolism in Xylella fastidiosa
Subsystem of Oliveira2022 - GSM Model of the Xylella fastidiosa’s_iMS508 (BioModels MODEL2205020002), a genome-scale metabolic model of Xylella fastidiosa. It holds 16 reactions and 13 genes.

reaction | equation | compartment | EC | gene rule | PMID
R09543__cytop: S-Adenosyl-L-methionine+Malonyl-[acyl-carrierprotein]<=>S-Adenosyl-L-homocysteine+Malonyl-[acp]methylester | Malonyl-[acyl-carrier protein] + S-Adenosyl-L-methionine <-> S-Adenosyl-L-homocysteine + Malonyl-[acp] methyl ester | cytoplasmic | 2.1.1.197 | B9J09_RS04390 | -
R10115__cytop: Malonyl-[acp]methylester+Malonyl-[acyl-carrierprotein]<=>3-Ketoglutaryl-[acp]methylester+CO2+Acyl-carrierprotein | Malonyl-[acyl-carrier protein] + Malonyl-[acp] methyl ester <-> 3-Ketoglutaryl-[acp] methyl ester + CO2 + Acyl-carrier protein | cytoplasmic | 2.3.1.179, 2.3.1.41 | B9J09_RS02630 | -
R10119__cytop: Glutaryl-[acp]methylester+Malonyl-[acyl-carrierprotein]<=>3-Ketopimeloyl-[acp]methylester+CO2+Acyl-carrierprotein | Malonyl-[acyl-carrier protein] + Glutaryl-[acp] methyl ester <-> 3-Ketopimeloyl-[acp] methyl ester + CO2 + Acyl-carrier protein | cytoplasmic | 2.3.1.179, 2.3.1.41 | B9J09_RS02630 | -
R10124__cytop: Pimeloyl-[acyl-carrierprotein]+L-Alanine<=>8-Amino-7-oxononanoate+Acyl-carrierprotein+CO2 | L-Alanine + Pimeloyl-[acyl-carrier protein] <-> CO2 + 8-Amino-7-oxononanoate + Acyl-carrier protein | cytoplasmic | 2.3.1.47 | bioF [B9J09_RS07970] | -
R03231__cytop: S-Adenosyl-L-methionine+8-Amino-7-oxononanoate+H+=>S-Adenosyl-4-methylthio-2-oxobutanoate+7,8-Diaminononanoate | S-Adenosyl-L-methionine + 8-Amino-7-oxononanoate + H+ -> 7,8-Diaminononanoate + S-Adenosyl-4-methylthio-2-oxobutanoate | cytoplasmic | 2.6.1.62 | B9J09_RS00835 | -
R03182__cytop: ATP+7,8-Diaminononanoate+CO2=>ADP+Orthophosphate+Dethiobiotin | 7,8-Diaminononanoate + CO2 + ATP -> ADP + Dethiobiotin + Orthophosphate | cytoplasmic | 6.3.3.3 | bioD [B9J09_RS02665] | -
R01078__cytop: Dethiobiotin+L-Cysteine=>Biotin+L-Alanine+2H+ | L-Cysteine + Dethiobiotin -> Biotin + L-Alanine + 2 H+ | cytoplasmic | 2.8.1.6 | bioB [B9J09_RS00255] | -
R03210__cytop: 6-Carboxyhexanoyl-CoA+L-Alanine=>8-Amino-7-oxononanoate+CoA+CO2 | 6-Carboxyhexanoyl-CoA + L-Alanine -> CoA + CO2 + 8-Amino-7-oxononanoate | cytoplasmic | 2.3.1.47 | bioF [B9J09_RS07970] | -
R01074__cytop: ATP+Biotin=>Diphosphate+Biotinyl-5'-AMP | Biotin + ATP -> Diphosphate + Biotinyl-5\'-AMP | cytoplasmic | 6.3.4.10, 6.3.4.11, 6.3.4.15, 6.2.1.11, 6.3.4.9 | B9J09_RS06200 | -
R10120__cytop: 3-Ketopimeloyl-[acp]methylester+NADPH+H+<=>3-Hydroxypimeloyl-[acp]methylester+NADP+ | NADPH + 3-Ketopimeloyl-[acp] methyl ester + H+ <-> 3-Hydroxypimeloyl-[acp] methyl ester + NADP+ | cytoplasmic | 1.1.1.100 | fabG [B9J09_RS00765] or B9J09_RS02620 or B9J09_RS01450 | -
R10121__cytop: 3-Hydroxypimeloyl-[acp]methylester<=>Enoylpimeloyl-[acp]methylester+H2O | 3-Hydroxypimeloyl-[acp] methyl ester <-> Enoylpimeloyl-[acp] methyl ester + H2O | cytoplasmic | 4.2.1.59 | fabZ [B9J09_RS09435] | -
R10122__cytop: Enoylpimeloyl-[acp]methylester+NADPH+H+<=>Pimeloyl-[acyl-carrierprotein]methylester+NADP+ | Enoylpimeloyl-[acp] methyl ester + NADPH + H+ <-> NADP+ + Pimeloyl-[acyl-carrier protein] methyl ester | cytoplasmic | 1.3.1.10 | B9J09_RS06005 | -
R09725__cytop: Pimeloyl-[acyl-carrierprotein]methylester+H2O<=>Pimeloyl-[acyl-carrierprotein]+Methanol | H2O + Pimeloyl-[acyl-carrier protein] methyl ester <-> Methanol + Pimeloyl-[acyl-carrier protein] | cytoplasmic | 3.1.1.85 | B9J09_RS07975 | -
R10116__cytop: 3-Ketoglutaryl-[acp]methylester+NADPH+H+<=>3-Hydroxyglutaryl-[acp]methylester+NADP+ | NADPH + 3-Ketoglutaryl-[acp] methyl ester + H+ <-> NADP+ + 3-Hydroxyglutaryl-[acp] methyl ester | cytoplasmic | 1.1.1.100 | fabG [B9J09_RS00765] or B9J09_RS02620 or B9J09_RS01450 | -
R10117__cytop: 3-Hydroxyglutaryl-[acp]methylester<=>Enoylglutaryl-[acp]methylester+H2O | 3-Hydroxyglutaryl-[acp] methyl ester <-> Enoylglutaryl-[acp] methyl ester + H2O | cytoplasmic | 4.2.1.59 | fabZ [B9J09_RS09435] | -
R10118__cytop: Enoylglutaryl-[acp]methylester+NADPH+H+<=>Glutaryl-[acp]methylester+NADP+ | NADPH + Enoylglutaryl-[acp] methyl ester + H+ <-> NADP+ + Glutaryl-[acp] methyl ester | cytoplasmic | 1.3.1.10 | B9J09_RS06005 | -

Genes: B9J09_RS02630, fabG, B9J09_RS02620, B9J09_RS01450, bioB, B9J09_RS06200, B9J09_RS06005, bioF, B9J09_RS04390, bioD, B9J09_RS07975, B9J09_RS00835, fabZ